Reactions and enzymes of one metabolic pathway
1. S-adenosyl-L-methionine + kaempferol = S-adenosyl-L-homocysteine + kaempferide
   enzyme: kaempferol 4'-O-methyltransferase (EC 2.1.1.155); flavonoid 4'-O-methyltransferase (EC 2.1.1.231)
   note: kaempferol 4'-O-methyltransferase; natural substrates
   ids: KEGG R06807; MetaCyc 2.1.1.155-RXN; SABIO-RK 6382; BRENDA BR48506
2. UDP-alpha-D-glucose + kaempferide = kaempferide 3-O-glucoside + UDP + H+
   enzyme:  (EC 2.4.1)
   note: natural substrates
   ids: MetaCyc RXN-13941
3. UDP-alpha-D-glucose + kaempferide 3-O-[alpha-L-rhamnosyl-(1rarr6)]-beta-D-glucopyranoside = kaempferide 3-O-[beta-D-glucopyranosyl-(1->2)]-[alpha-L-rhamnopyranosyl-(1->6)]-beta-D-glucopyranoside + UDP + H+
   enzyme:  (EC 2.4.1)
   note: natural substrates
   ids: MetaCyc RXN-13943
4. UDP-beta-L-rhamnose + kaempferide 3-O-glucoside = kaempferide 3-O-[alpha-L-rhamnosyl-(1rarr6)]-beta-D-glucopyranoside + UDP + H+
   enzyme:  (EC 2.4.1)
   note: natural substrates
   ids: MetaCyc RXN-13942
Gene names in square brackets are Swiss-Prot proteins with that EC number.

Pathway: kaempferide triglycoside biosynthesis (MetaCyc pathway; reactions matched in BKMS-react)